Protein-With-C-Terminal-Pro (cpd36897) in ModelSEED biochemistry

formula C7H10N2O3R2, charge 0; SMILES *[NH2+][C@H](*)C(=O)N1CCCC1C(=O)[O-]

Synonyms: a peptide with a C-terminal L-proline

MetaCyc Protein-With-C-Terminal-Pro

Formed in:
- H2O + Protein-with-Pro-Pro-bond <=> Protein-With-C-Terminal-Pro + Protein-With-N-Terminal-Pro (rxn41835, EC 3.4.24.89)
- H2O + Membrane-PX-Carboxypeptidase-Substrates <=> Amino-Acids-20 + Protein-With-C-Terminal-Pro (rxn43735, EC 3.4.17.16)
- H2O + Lysosomal-PX-Carboxypeptidase-Substrates <=> Amino-Acids-20 + Protein-With-C-Terminal-Pro (rxn45988, EC 3.4.16.2)